Organism: Homo sapiens

Complexes listed under this subunit:
1. [this subunit] x4 [PDB; PDB:6urc, PDB:6xdd, PDB:4yzd, PDB:7bmk, PDB:6w3c, PDB:6w3a, PDB:4z7g, PDB:3p23]

Subunit: ERN1